Organism: Streptococcaceae
Source: RegPrecise 3
Regulator type: Transcription factor
Regulation mode: repressor
Genomes: Streptococcus pyogenes M1 GAS (4 genes); Streptococcus pneumoniae TIGR4 (13 genes); Streptococcus agalactiae 2603V/R (8 genes); Streptococcus mutans UA159 (14 genes); Streptococcus uberis 0140J (8 genes); Lactococcus lactis subsp. cremoris SK11 (6 genes); Lactococcus lactis subsp. lactis Il1403 (6 genes); Streptococcus thermophilus CNRZ1066 (15 genes); Streptococcus mitis B6 (11 genes); Streptococcus sanguinis SK36 (13 genes); Streptococcus suis 05ZYH33 (13 genes); Streptococcus gordonii str. Challis substr. CH1 (9 genes); Streptococcus dysgalactiae subsp. equisimilis GGS_124 (4 genes); Streptococcus equi subsp. zooepidemicus MGCS10565 (3 genes); Streptococcus gallolyticus UCN34 (15 genes)
Most common sites: ATGTTACATTTTATAACAT, ATGTTATATTTTCTGACAC, ATGTTATAAAACATAACAT, ATGTGAGAAAATCTCACAT, ATGTTAGGTTTTATGACAT, ATGTTAGATAATATAACAT

Regulated gene orthologs, most conserved first:
- glnA (Glutamine synthetase type I (EC 6.3.1.2)): 15 of 15 genomes (SPy1877, SP_0502, SAG1763, SMU.364, SUB1626, LACR_2512, L0118, str1776, smi_0349, SSA_0307, SSU05_0160, SGO_0215, SDEG_1931, Sez_0278, GALLO_1992)
- glnP (Glutamine ABC transporter, permease and substrate-binding protein): 15 of 15 genomes (SPy1315, SP_1241, SAG1466, SMU.806c, SUB1152, LACR_1923, L165, str1501, smi_1203, SSA_1359, SSU05_1026, SGO_1037, SDEG_1312, Sez_1274, GALLO_1405)
- glnQ (Glutamine ABC transporter, ATP-binding protein): 15 of 15 genomes (SPy1316, SP_1242, SAG1467, SMU.805c, SUB1153, LACR_1924, L2385, str1502, smi_1204, SSA_1360, SSU05_1029, SGO_1036, SDEG_1313, Sez_1275, GALLO_1406)
- glnR (Nitrogen metabolism transcriptional regulator GlnR, MerR family): 14 of 15 genomes (SPy1878, SP_0501, SAG1764, SMU.363, SUB1627, LACR_2513, L67158, str1777, smi_0348, SSA_0306, SSU05_0159, SGO_0214, SDEG_1932, GALLO_1993)
- gluQ (Glutamate ABC transporter, ATP-binding protein): 9 of 15 genomes (SP_0610, SAG0718, SMU.1519, SUB0551, str1161, smi_1588, SSA_1566, SSU05_1361, GALLO_1555)
- gluH (Glutamate ABC transporter, substrate-binding protein): 9 of 15 genomes (SP_0609, SAG0717, SMU.1520, SUB0550, str1162, smi_1589, SSA_1567, SSU05_1362, GALLO_1556)
- gluM (Glutamate ABC transporter, permease protein 1): 9 of 15 genomes (SP_0608, SAG0716, SMU.1521, SUB0549, str1163, smi_1590, SSA_1568, SSU05_1363, GALLO_1557)
- gluP (Glutamate ABC transporter, permease protein 2): 9 of 15 genomes (SP_0607, SAG0715, SMU.1522, SUB0548, str1164, smi_1591, SSA_1569, SSU05_1365, GALLO_1558)
- gdhA (Glutamate dehydrogenase, NADP-specific (EC 1.4.1.4)): 6 of 15 genomes (SP_1306, SMU.913, str0430, SSA_0371, SGO_0276, GALLO_1293)
- nrgA (Ammonium transporter): 6 of 15 genomes (SMU.1658, LACR_1699, L0236, str0494, smi_0683, GALLO_1749)
- nrgB (Nitrogen regulatory protein PII): 6 of 15 genomes (SMU.1657c, LACR_1698, L0235, str0495, smi_0684, GALLO_1748)
- citB (Aconitate hydratase (EC 4.2.1.3)): 6 of 15 genomes (SMU.670, str1268, SSA_0702, SSU05_1205, SGO_1613, GALLO_0707)
- citZ (Citrate synthase (EC 2.3.3.1)): 6 of 15 genomes (SMU.671, str1267, SSA_0703, SSU05_1204, SGO_1612, GALLO_0708)
- icd (Isocitrate dehydrogenase [NADP] (EC 1.1.1.42)): 5 of 15 genomes (SMU.672, str1266, SSA_0704, SGO_1611, GALLO_0709)
- zwf (Glucose-6-phosphate 1-dehydrogenase (EC 1.1.1.49)): 2 of 15 genomes (SP_1243, smi_1205)
- asnA (Aspartate--ammonia ligase (EC 6.3.1.1)): 2 of 15 genomes (str0377, GALLO_0534)
- aliB (ABC transporter substrate-binding lipoprotein-oligopeptide transport): 2 of 15 genomes (SSA_1066, SGO_1715)
- arcA (Arginine deiminase (EC 3.5.3.6)): 1 of 15 genomes (SP_2148)
- arcB (Ornithine carbamoyltransferase (EC 2.1.3.3)): 1 of 15 genomes (SP_2150)
- arcC (Carbamate kinase (EC 2.7.2.2)): 1 of 15 genomes (SP_2151)

Regulog: GlnR - Streptococcaceae
Biological process: Nitrogen assimilation
Effector: Phosphorylated NtrB, signal histidine kinase
Regulator family: MerR
